Source: MetaCyc pathway diagram

Processes:
1. H+ + progesterone + NADPH => NADP+ + 5-α-pregnane-3,20-dione
   catalysed by: 5α-progesterone reductase; S5AR [membrane]; 3-oxo-5-alpha-steroid 4-dehydrogenase 2 [membrane]
2. NAD(P)H + H+ + 5-α-pregnane-3,20-dione => NAD(P)+ + allopregnanolone
   catalysed by: HBAB [cytoplasm]

The pathway described above is: allopregnanolone biosynthesis

Identifier: PWY-7455
